MASPs (mannan-binding lectin serine peptidase)
Signalling relations curated in SPIKE. Organism: Homo sapiens.
The Ra-reactive factor (RARF) is a complement-dependent bactericidal factor that binds to the Ra and R2 polysaccharides expressed by certain enterobacteria. Alternate splicing of this gene results in two transcript variants encoding two RARF components that are involved in the mannan-binding lectin pathway of complement activation.

- Family with members: MASP2, MASP1